# RNF187 (ring finger protein 187)

Organism: Homo sapiens
Source: PhosphoSitePlus regulatory sites

Modified sites with a known effect (2):
- R98 methylation: AALQLLCrADAGPLC | function: protein stabilization; molecular association, regulation; protein conformation | process: transcription, induced | protein binding: Jun (induced) | note: dimerisation, expression of Jun target genes | PMID 23624934
- R109 methylation: GPLCAACrMAAGPEP | function: protein stabilization; molecular association, regulation; protein conformation | process: transcription, induced | protein binding: Jun (induced) | note: dimerisation, expression of Jun target genes | PMID 23624934

Protein type: EC 6.3.2.-; EC 6.3.2.19; UBIQUITIN LIGASE; Ubiquitin conjugating system; Ubiquitin ligase
UniProt: Q5TA31
